EC 2.1.1.16: methylene-fatty-acyl-phospholipid synthase

Reaction catalysed:
- a 1-acyl-2-(9Z)-enoyl-sn-glycero-3-phospholipid + S-adenosyl-L-methionine = a 1-acyl-2-(10-methylene)-acyl-sn-glycero-3-phospholipid + S-adenosyl-L-homocysteine + H(+)
Other names: cyclopropane synthetase; unsaturated-phospholipid methyltransferase
Comments:
- The enzyme transfers a methyl group to the 10-position of a Delta(9)-olefinic acyl chain in phosphatidylglycerol, phosphatidylinositol, or, more slowly, phosphatidylethanolamine; subsequent proton transfer produces a 10-methylene group (cf. EC 2.1.1.79).
Class: Transferases (EC 2.-.-.-) > Transferring one-carbon groups (EC 2.1.-.-) > Methyltransferases (EC 2.1.1.-)
Rhea reactions: a 1-acyl-2-(9Z)-enoyl-sn-glycero-3-phospholipid + S-adenosyl-L-methionine = a 1-acyl-2-(10-methylene)-acyl-sn-glycero-3-phospholipid + S-adenosyl-L-homocysteine + H(+) (RHEA:17549)
